Jmjd6 (MGI:MGI:1858910)
GO-CAM causal activity model. Organism: Mus musculus.

Annotated activities:
- Jmjd6 has RNA binding [PMID 21060799]
- Jmjd6 has identical protein binding; input Jmjd6 [PMID 21060799]
- Jmjd6 acts causally upstream of or within T cell differentiation in thymus (occurs in thymus; results in acquisition of features of T cell) [PMID 14715629]
- Jmjd6 acts causally upstream of or within kidney development (results in development of metanephros) [PMID 15345036]
- Jmjd6 acts causally upstream of or within not apoptotic cell clearance (occurs in interdigital region between hindlimb digits 4 and 5) [PMID 15345036]
- Jmjd6 acts causally upstream of or within lung development (results in development of lung) [PMID 14645847, PMID 15345036]
- Jmjd6 acts causally upstream of or within apoptotic cell clearance (occurs in thymus) [PMID 14715629]
- Jmjd6 acts causally upstream of or within not apoptotic cell clearance (occurs in interdigital region between hindlimb digits 3 and 4) [PMID 15345036]
- Jmjd6 acts causally upstream of or within recognition of apoptotic cell [PMID 10811223]
- Jmjd6 acts causally upstream of or within apoptotic cell clearance (occurs in mammary gland epithelium) [PMID 15647754]
- Jmjd6 acts causally upstream of or within not apoptotic cell clearance (occurs in embryo) [PMID 15345036]
- Jmjd6 acts causally upstream of or within cell surface receptor signaling pathway [PMID 10811223]
- Jmjd6 acts causally upstream of or within apoptotic cell clearance (occurs in liver) [PMID 14715629]
- Jmjd6 acts causally upstream of or within not apoptotic cell clearance (occurs in interdigital region between hindlimb digits 1 and 2) [PMID 15345036]
- Jmjd6 acts causally upstream of or within heart development (results in development of interventricular septum) [PMID 15615595]
- Jmjd6 acts causally upstream of or within heart development (results in development of heart right ventricle) [PMID 15615595]
- Jmjd6 acts causally upstream of or within blood vessel development (occurs in pulmonary artery) [PMID 15615595]
- Jmjd6 acts causally upstream of or within not apoptotic cell clearance (occurs in interdigital region between hindlimb digits 2 and 3) [PMID 15345036]
- Jmjd6 acts causally upstream of or within erythrocyte development (occurs in liver; results in development of erythroblast) [PMID 15345036]
- Jmjd6 acts causally upstream of or within retina development in camera-type eye (results in development of retina) [PMID 15345036]
- Jmjd6 acts causally upstream of or within macrophage activation [PMID 15345036]
- Jmjd6 has signaling receptor activity [PMID 10811223]
Other statements:
- Jmjd6 (located in cytosol) [PMID 21060799]
- Jmjd6 (located in nucleolus) [PMID 21060799]
- Jmjd6 (located in nucleoplasm) [PMID 21060799]
- Jmjd6 (located in nucleus) [PMID 21060799]
- Jmjd6 (located in plasma membrane (part of mammary gland epithelium; part of epithelial cell)) [PMID 15647754]
- Jmjd6 (located in plasma membrane) [PMID 10811223]
- Jmjd6 (part of ribonucleoprotein complex) [PMID 21060799]